Organism: Mus musculus
Source: PhosphoSitePlus regulatory sites

Modified sites with a known effect (2):
- T159 phosphorylation: VYSKQPYtEYISTRW | domain Pkinase | function: activity, induced | note: While the authors did not prove that these sites were phosphorylated, mutation of both T159 and Y161, located in the activation loop, abolished the enzymatic activity of the kinase. | PMID 10421840
- Y161 phosphorylation: SKQPYTEyISTRWYR | domain Pkinase | function: activity, induced | note: While the authors did not prove that these sites were phosphorylated, mutation of both T159 and Y161, located in the activation loop, abolished the enzymatic activity of the kinase. | PMID 10421840

Protein: Mok (MOK protein kinase)
Protein type: EC 2.7.11.22; KINASE; Kinase, protein; Protein kinase, CMGC; Protein kinase, Ser/Thr (non-receptor)
UniProt: Q9WVS4
